Reactions with no subsystem in Salmonella enterica subsp. enterica serovar Typhimurium str. LT2
Subsystem of STM_v1_0, a genome-scale metabolic model of Salmonella enterica subsp. enterica serovar Typhimurium str. LT2. It holds 5 reactions and 4 genes.

1. O-acetyl-L-serine sulfhydrylase (SLCYSS), EC 2.5.1.47
   O-Acetyl-L-serine + Thiosulfate -> Acetate + S-Sulfo-L-cysteine  (cytosol)
   Genes: cysM [STM2440]
   Rhea 30891, 30893; KEGG R03132; MetaNetX MNXR95415

2. Glutathione peridoxase (GTHPi), EC 1.11.1.9
   2 Reduced glutathione + Hydrogen peroxide -> Oxidized glutathione + 2 H2O  (cytosol)
   Genes: btuE [STM1341]
   Rhea 16833, 16836; KEGG R00274; MetaNetX MNXR100446

3. 2-hydroxyhepta-2,4-diene-1,7-dioate isomerase (HHDDI)
   2-Hydroxyhepta-2-4-dienedioate <-> 2-Oxohept-3-ene-1,7-dioate  (cytosol)
   Genes: hpaG [STM1101]
   MetaNetX MNXR143163

4. Methylmalonate-semialdehyde dehydrogenase (malonic semialdehyde) (MMSAD3), EC 1.2.1.18, 1.2.1.27
   CoA + Malonate semialdehyde + NAD+ -> Acetyl-CoA + CO2 + NADH  (cytosol)
   Genes: STM4421
   Rhea 22994, 22993; KEGG R00705; MetaNetX MNXR101665

5. D-2,3-Diketo 4-deoxy-epi-inositol dehydratase (DKDID), EC 3.7.1
   D-2,3-Diketo 4-deoxy-epi-inositol + H2O -> 2-Deoxy-5-keto-D-gluconic acid + H+  (cytosol)
   MetaNetX MNXR138244